Protein complexes predicted from mass spectrometry experiments, hu.MAP 3.0, confidence level 6 of 6 (1 is the highest)
Organism: Homo sapiens

Complex 14485.1: GPANK1, TTC19, HDGFL3
Complex 14486.1: ADAMTS3, OR5F1, UBE2D1, UBE2D3, UBE2D2, SLC2A7, RNF10, UBE2E3, RNF25, UBE2D4
Complex 14487.1: CCL16, CCN5, CCK, ACRV1, NTF4, TRIM68
Complex 14488.1: TRIM37, ZNF484, ZNF677, ZNF610, MAP10
Complex 14489.1: EIF5, BZW1
Complex 14490.1: B3GALNT1, FAM3A, FAM3C
Complex 14491.1: CD81, ACTG2, CAPS, DNAJC14, IGSF8, SLC7A7
Complex 14492.1: RBSN, DDX4, GRHPR
Complex 14493.1: C9orf72, WDR41
Complex 14494.1: PLA2G6, TST, FAM181A
Complex 14495.1: CD1A, BCKDHB, PPM1K
Complex 14496.1: EYA4, PTPN9, MTM1, SIX5, EYA1, CERT1
Complex 14497.1: PER2, PER1, CSNK1D, CSNK1E, PER3, GAPVD1, CRY1, LONRF2, FAM110C, HNRNPA1L2, CRY2, ZNF618, SNX22, STOX2, FBXL3, SNX24
Complex 14498.1: CAMK2B, NEUROG1, RBM42, SLC35B3
Complex 14499.1: AK2, CCBE1
Complex 14500.1: ARL3, CFAP36
Complex 14501.1: TAF4, TBP, TAF1, TAF6, GTF2A1, GTF2A2, TBPL1, TAF10, TAF5, TAF13, TAF11, TAF7, TAF12, TAF9, TAF7L, TAF3, TAF2, UNC13D, TAF8, TAF4B, SPATA25, CUEDC2, LMAN1L, TAF9B
Complex 14502.1: TLR5, ACOT11, ACOT12, FGFBP2
Complex 14503.1: REEP3, RTKN2, MICALL1
Complex 14504.1: GRID2IP, CCDC85C, DEMA1, PPP1R11, PPP1R37, RASSF9, TOX4, ZFYVE9, SPARC, PPP1CC, PPP1R2, GLUD2, YLPM1, CDH15, PPP1CA, PPP1CB, RASSF7, PPP1R8, TP53BP2, SCRIB, PPP1R7, CCDC85B, CCDC181, RASIP1, KANK3, PPP1R18, CNST, WDR82, ZFYVE16, LMTK2, KIF18A, PPP1R13L, CSRNP3, PPP1R13B, PPP1R10, CSRNP1, PPP1R16B, C12orf57, ADISSP, CSRNP2, SH2D4A, PEAK1, TANC2, EIF2AK4, GABBR1, PPP1R9A, PLCL2, SHOC2, SNCAIP
Complex 14505.1: LIG4, XRCC4, IFFO2, APTX
Complex 14506.1: TOP2B, PIAS4, ZNF451
Complex 14507.1: EEF2K, HSPA12B, STK33
Complex 14508.1: SNX4, SNX30, MECR, CACYBP, SNX7
Complex 14509.1: CENPX, CHP2, CENPS, FAAP24
Complex 14510.1: PLIN3, SCG3, IRGQ
Complex 14511.1: PGGT1B, AMMECR1L, HEYL
Complex 14512.1: CASP3, SLC35A1, XIAP, MORN3
Complex 14513.1: LHFPL1, TTC39C, SLC22A17, TSPAN10
Complex 14514.1: VAV2, SHC2, ECHDC3
Complex 14515.1: PPP1R15A, EN2
Complex 14516.1: FHL5, CEP76, ZFAND1, MAP10, RPS6KB2, SH2B3
Complex 14517.1: EIF1AY, EIF1AX, SUB1
Complex 14518.1: ZCWPW1, ZIM2
Complex 14519.1: ACY1, PHOSPHO1, RNPEPL1, DKK4
Complex 14520.1: TET3, P78358, NUP54, NUP62CL
Complex 14521.1: MIF4GD, CTIF, DDX19A, DDX25, Q9XRX5
Complex 14522.1: DGKH, MAGIX
Complex 14523.1: HNRNPDL, HNRNPA1, HNRNPA2B1, HNRNPH3, HNRNPH1, FUS, YLPM1, HNRNPA3, HNRNPF, HNRNPH2, HNRNPK, RBM6, RBM3, KHDRBS1, HNRNPA0, HNRNPD, SAFB2, FASTK, SAFB, HNRNPA1L2, CCDC70, RBM12B, PPHLN1, TAF15, RBMXL1, RBM14, HNRNPAB, PRMT1, HNRNPUL1, NCOA5, PRMT8, SLTM, APOBEC3B
Complex 14524.1: UBE4B, OR7A5, OR2G6, GADL1, SLC25A42, UBL7
